Peptidoglycan recycling in Pseudomonas aeruginosa (strain ATCC 15692 / DSM 22644 / CIP 104116 / JCM 14847 / LMG 12228 / 1C / PRS 101 / PAO1)

Class: Cell wall biogenesis

Member: Murein tetrapeptide carboxypeptidase, gene PA5198, UniProt Q9HTZ1, EC 3.4.17.13
  N-acetyl-D-glucosaminyl-N-acetylmuramoyl-L-alanyl-meso-2,6-diaminoheptanedioyl-D-alanine + H2O = N-acetyl-D-glucosaminyl-N-acetylmuramoyl-L-alanyl-meso-2,6-diaminoheptanedioate + D-alanine [RHEA:48688] PMID:16162494
  Location: Cytoplasm
Member: N-acetylmuramate/N-acetylglucosamine kinase, gene amgK (PA0596), UniProt Q9I5U1, EC 2.7.1.221
  N-acetyl-D-muramate + ATP = N-acetyl-alpha-D-muramate 1-phosphate + ADP + H(+) [RHEA:53720]
  N-acetyl-D-glucosamine + ATP = N-acetyl-alpha-D-glucosamine 1-phosphate + ADP + H(+) [RHEA:53724]
  Evidence for the pathway: experimental (PMID:24819062)
Member: Anhydro-N-acetylmuramic acid kinase, gene anmK (PA0666), UniProt Q9I5Q5, EC 2.7.1.170
  1,6-anhydro-N-acetyl-beta-muramate + ATP + H2O = N-acetyl-D-muramate 6-phosphate + ADP + H(+) [RHEA:24952]
  Evidence for the pathway: experimental (PMID:24819062)
Member: N-acetylmuramic acid 6-phosphate phosphatase, gene mupP (PA3172), UniProt Q9HZ62, EC 3.1.3.105
  N-acetyl-D-muramate 6-phosphate + H2O = N-acetyl-D-muramate + phosphate [RHEA:53728]
  Cofactors: Mg(2+)
  Evidence for the pathway: experimental (PMID:28351916)
Member: N-acetylmuramate alpha-1-phosphate uridylyltransferase, gene murU (PA0597), UniProt Q9I5U0, EC 2.7.7.99
  N-acetyl-alpha-D-muramate 1-phosphate + UDP + H(+) = UDP-N-acetyl-alpha-D-muramate + phosphate [RHEA:53716]
  Cofactors: Mg(2+)
  Evidence for the pathway: experimental (PMID:24819062)
Member: Beta-hexosaminidase, gene nagZ (PA3005), UniProt Q9HZK0, EC 3.2.1.52
  Hydrolysis of terminal non-reducing N-acetyl-D-hexosamine residues in N-acetyl-beta-D-hexosaminides.
  Location: Cytoplasm
  Function: Plays a role in peptidoglycan recycling by cleaving the terminal beta-1,4-linked N-acetylglucosamine (GlcNAc) from peptide-linked peptidoglycan fragments, giving rise to free GlcNAc, anhydro-N-acetylmuramic acid and anhydro-N-acetylmuramic acid-linked peptides (By similarity). Contributes to intrinsic fosfomycin resistance in P.aeruginosa (PubMed:24819062).
  Evidence for the pathway: curator inference (PMID:24819062)
